C1b-C2b:*-*:C1b+C2b-C1b+C2b; C2c-C1d:*-O1a:C1a+C1a+C2b-C1a+C1a+C2b
KEGG reaction class RC03561 (atom-type changes at the reaction centre, the different atoms and the matched atoms)

[Substrate-product pairs]
  19-Hydroxycucurbitadienol / 19,25-Dihydroxycucurbitadienol

[Reactions]
  19-Hydroxycucurbitadienol + [Reduced NADPH---hemoprotein reductase] + Oxygen <=> 19,25-Dihydroxycucurbitadienol + [Oxidized NADPH---hemoprotein reductase] + H2O (R12834)

[Pathways]
  Biosynthesis of various alkaloids (rn00996)
  Biosynthesis of secondary metabolites (rn01110)

[Orthologs]
  19-hydroxycucurbitadienol 25-hydroxylase [EC:1.14.14.-] (K25487)
